iECED1_1282: Unassigned
Organism: Escherichia coli ED1a
23 reactions and 30 genes.

reaction | equation | compartment | EC | gene rule | PMID
Aconitate isomerase (spontaneous) | Trans-Aconitate ⇌ Cis-Aconitate | cytosol | 5.3.3.7 | none (spontaneous) | -
Apolipoprotein N-acyltransferase (phosphatidylethanolamine, periplasm) | Applipoprotein + Phosphatidylethanolamine (dihexadecanoyl, n-C16:0) → 2-Acyl-sn-glycero-3-phosphoethanolamine (n-C16:0) + Lipoprotein | periplasm | - | lnt [ECED1_0648] and lpp [ECED1_1876] | -
Apolipoprotein N-acyltransferase (phosphatidylglycerol, periplasm) | Applipoprotein + Phosphatidylglycerol (dihexadecanoyl, n-C16:0) → 2-Acyl-sn-glycero-3-phosphoglycerol (n-C16:0) + Lipoprotein | periplasm | - | lnt [ECED1_0648] and lpp [ECED1_1876] | -
Catalase | 2 Hydrogen peroxide → 2 H2O + O2 | cytosol | 1.11.1.21, 1.11.1.6 | katE [ECED1_1934] or katG [ECED1_4648] | - Closed in the default model.
Carbamate kinase | ATP + CO2 + Ammonium ⇌ ADP + Carbamoyl phosphate + 2 H+ | cytosol | 2.7.2.2 | ybcF [ECED1_0540] or yahI [ECED1_0352] or yqeA [ECED1_3334] | -
Cyanide sulfurtransferase | Hydrogen cyanide + Thiosulfate → H+ + Sulfite + Thiocyanate | cytosol | 2.8.1.1 | glpE [ECED1_4085] | -
DsbA protein reoxidation reaction (aerobic) | Periplasmic protein disulfide isomerase I (reduced) [periplasm] + Ubiquinone-8 [cytosol] → Periplasmic protein disulfide isomerase I (oxidized) [periplasm] + Ubiquinol-8 [cytosol] | several | - | dsbA [ECED1_4561] and dsbB [ECED1_1327] | -
DsbA protein reoxidation reaction (anaerobic) | Periplasmic protein disulfide isomerase I (reduced) [periplasm] + Menaquinone 8 [cytosol] → Periplasmic protein disulfide isomerase I (oxidized) [periplasm] + Menaquinol 8 [cytosol] | several | - | dsbA [ECED1_4561] and dsbB [ECED1_1327] | -
DsbC:glutathione thiotransferase | Protein disulfide isomerase II (oxidized) + 2 Reduced glutathione → Protein disulfide isomerase II (reduced) + Oxidized glutathione | periplasm | - | dsbC [ECED1_3352] | -
DsbD reductase | Fused thiol:disulfide interchange protein (oxidized) + Reduced thioredoxin → Fused thiol:disulfide interchange protein (reduced) + Oxidized thioredoxin | cytosol | - | (dipZ [ECED1_4924] and trxC [ECED1_3014]) or (dipZ [ECED1_4924] and trxA [ECED1_4466]) | -
DsbG:glutathione thiotransferase | Periplasmic disulfide isomerase/thiol-disulphide oxidase (oxidized) + 2 Reduced glutathione → Periplasmic disulfide isomerase/thiol-disulphide oxidase (reduced) + Oxidized glutathione | periplasm | - | dsbG [ECED1_0603] | -
Flavodoxin reductase (NADPH) | 2 Flavodoxin semi oxidized + NADPH → 2 Flavodoxin reduced + H+ + NADP+ | cytosol | - | (fldA [ECED1_0666] and fpr [ECED1_4626]) or (fldB [ECED1_3354] and fpr [ECED1_4626]) | -
Glutaredoxin reductase | Glutaredoxin (oxidized) + 2 Reduced glutathione → Glutaredoxin (reduced) + Oxidized glutathione | cytosol | 1.8.4.2 | grxB [ECED1_1208] or grxC [ECED1_4296] or ydhD [ECED1_1853] or grxA [ECED1_0813] | -
HCO3 equilibration reaction | CO2 + H2O ⇌ H+ + Bicarbonate | cytosol | 4.2.1.1 | can [ECED1_0130] | -
Glutathione peridoxase | 2 Reduced glutathione + Hydrogen peroxide → Oxidized glutathione + 2 H2O | cytosol | 1.11.1.9 | btuE [ECED1_1912] | -
Oxamate transcarbamoylase | Oxalureate + Phosphate → Carbamoyl phosphate + Oxamate | cytosol | 2.1.3.5 | - | -
Phosphonate hydrogenase (periplasm) | H2O + Phosphonate → Hydrogen + Phosphate | periplasm | - | phoA [ECED1_0406] | -
Selenophosphate synthase | ATP + H2O + Selenide → AMP + Phosphate + Selenophosphate | cytosol | 2.7.9.3 | selD [ECED1_1964] | -
Superoxide dismutase | 2 H+ + 2 Superoxide anion → Hydrogen peroxide + O2 | cytosol | 1.15.1.1 | sodA [ECED1_4611] or sodB [ECED1_1855] | - Closed in the default model.
Superoxide dismutase | 2 H+ + 2 Superoxide anion → Hydrogen peroxide + O2 | periplasm | 1.15.1.1 | sodC [ECED1_1847] | - Closed in the default model.
Hydrogen peroxide reductase (thioredoxin) | Hydrogen peroxide + Reduced thioredoxin → 2 H2O + Oxidized thioredoxin | cytosol | 1.11.1.15, 1.11.1.16 | (bcp [ECED1_2915] and trxA [ECED1_4466]) or (bcp [ECED1_2915] and trxC [ECED1_3014]) or btuE [ECED1_1912] | -
Uricase | 2 H2O + O2 + Urate → Allantoin + CO2 + Hydrogen peroxide | cytosol | 1.7.3.3 | - | -
Flavodoxin reductase (NADPH) | Flavodoxin (oxidized) - obsolete + H+ + NADPH → Flavodoxin (reduced) - obsolete + NADP+ | cytosol | 1.19.1.1 | (fldA [ECED1_0666] and fpr [ECED1_4626]) or (fldB [ECED1_3354] and fpr [ECED1_4626]) | -

Genes: lnt, lpp, katE, katG, ybcF, yahI, yqeA, glpE, dsbA, dsbB, dsbC, dipZ, trxC, trxA, dsbG, fldA, fpr, fldB, grxB, grxC, ydhD, grxA, can, btuE, phoA, selD, sodA, sodB, sodC, bcp